plant 4alpha-monomethylsterol monooxygenase
KEGG ortholog K14424
Symbol: SMO2
EC: 1.14.18.11

## Reactions catalysed
24-Methylenelophenol + 6 Ferrocytochrome b5 + 3 Oxygen + 6 H+ <=> 3beta-Hydroxyergosta-7,24(24(1))-dien-4alpha-carboxylate + 6 Ferricytochrome b5 + 4 H2O (R12378)
24-Ethylidenelophenol + 6 Ferrocytochrome b5 + 3 Oxygen + 6 H+ <=> 4alpha-Carboxy-stigmasta-7,24(24(1))-dien-3beta-ol + 6 Ferricytochrome b5 + 4 H2O (R12379)
4,4-Dimethyl-5alpha-cholest-7-en-3beta-ol + 3 NADPH + 3 H+ + 3 Oxygen <=> 3beta-Hydroxy-4beta-methyl-5alpha-cholest-7-ene-4alpha-carboxylate + 3 NADP+ + 4 H2O (R10058)

## Pathways
Steroid biosynthesis (map00100)
Metabolic pathways (map01100)
Biosynthesis of secondary metabolites (map01110)

## Modules
Phytosterol biosynthesis, squalene 2,3-epoxide => campesterol/sitosterol (M00917)

## Functional classification
Enzymes > 1. Oxidoreductases > 1.14  Acting on paired donors, with incorporation or reduction of molecular oxygen > 1.14.18  With another compound as one donor, and incorporation of one atom of oxygen into the other donor > 1.14.18.11  plant 4alpha-monomethylsterol monooxygenase

## Genes in model organisms
Arabidopsis thaliana (thale cress): SMO2-1, SMO2-2
Oryza sativa japonica (Japanese rice): 4342171, 4351226

## References
Darnet S et al. Functional identification of sterol-4alpha-methyl oxidase cDNAs from Arabidopsis thaliana by complementation of a yeast erg25 mutant lacking sterol-4alpha-methyl oxidation. FEBS Lett 508:39-43 (2001) doi:10.1016/S0014-5793(01)03002-2
Rahier A. Dissecting the sterol C-4 demethylation process in higher plants. From structures and genes to catalytic mechanism. Steroids 76:340-52 (2011) doi:10.1016/j.steroids.2010.11.011
